Schematic drawing showing the effects of extracellular citrate on cancer cell metabolism (blue arrows)
Potential Use of Gluconate in Cancer Therapy. Maria E. Mycielska, et al. Front Oncol. 2019;9:522. PMC6593216, F1

Schematic drawing showing the effects of extracellular citrate on cancer cell metabolism (blue arrows). Extracellular citrate is taken up by the cells through the plasma membrane citrate transporter (pmCiC). Its uptake reduces the need of mitochondrial-derived citrate (transported from mitochondria through mCiC) and is mainly used in cytoplasm to support fatty acid and amino acid synthesis. When the pmCiC is blocked with gluconate (brown arrows), extracellular citrate cannot get through the plasma membrane of cancer cells resulting in increased use of glycolysis to support mitochondrial citrate synthesis. CPTI and II (Carnitine palmitoyltransferase I and II) depict AcetylCoA transport mechanism. The thickness of lines reflects the intensity of pathway use.
